Possible Homo sapiens genes, matched automatically to the figure's text: VEGFC, BCLAF1, BMI1, ZEB2, ZEB1, CDK1, PVT1, TWIST1, KIF23
Possible Mus musculus genes, matched automatically to the figure's text: Vegfc, Bclaf1, Bmi1, Zeb2, Zeb1, Cdk1, Pvt1, Twist1, Kif23

Caption: The role of PVT1 in the urinary system. A PVT1 forms a positive feedback loop with HIF2α protein. B PVT1 promotes BMI1, ZEB1, and ZEB2 by targeting miR-200s. C PVT1 can directly target miR-16-5p. D PVT1 promotes the expression of CDK1 by targeting miR-31. E PVT1 promotes the expression of VEGFC by targeting miR-128. F PVT1 promotes the expression of BCLAF1 by targeting miR-194-5p. G PVT1 leads to chemoresistance in BCa by activating the Wnt/β-catenin signaling pathway. H PVT1 represses NOV expression by recruiting EZH2 to the promoter region of NOV. I PVT1 promotes Twist1 expression by targeting miR-186 and ultimately leads to EMT. J PVT1 promotes the expression of KIF23 by targeting miR-15a-5p. K PVT1 can directly target miR-146a
Paper: lncRNA PVT1: a novel oncogene in multiple cancers. Ruiming Li, et al. Cell Mol Biol Lett. 2022;27:84. PMC9533616, F6
Pathway figure: lncRNA PVT1: a novel oncogene in multiple cancers
